MNXR169492: reaction in the MetaNetX namespace

Reaction: an N-acylsphingoid base 1-phosphate [side 1] = an N-acylsphingoid base 1-phosphate [side 2]
Mass and charge balanced. Transport between compartments.
Compounds:
- an N-acylsphingoid base 1-phosphate (MNXM741443; chebi:84404), C4H6NO6P*2, charge -2, SMILES [*]C(=O)N[C@@H](COP(=O)([O-])[O-])[C@@H]([*])O

The same reaction in each source database:
- Rhea 50372: an N-acylsphingoid base 1-phosphate(in) = an N-acylsphingoid base 1-phosphate(out)
